A lipid-related gene of Danio rerio (LIPID MAPS Proteome Database).

Catalytic Activity: Palmitoyl-CoA + [protein]-L-cysteine = [protein]-S-palmitoyl-L-cysteine + CoA.
Similarity: Belongs to the DHHC palmitoyltransferase family.
Similarity: Contains 1 DHHC-type zinc finger.
Similarity: Contains DHHC-type zinc finger.
GO function: protein-cysteine S-palmitoyltransferase activity (IEA); zinc ion binding (IEA)
GO component: integral component of membrane (IEA)
Domains: Zinc finger, DHHC-type, palmitoyltransferase

The entry described above is zdhhc7, zinc finger, DHHC-type containing 7 (Danio rerio).